Text mining of the figure suggests these Homo sapiens genes: PAM, LRIT1, SHCBP1, TALDO1, LRSAM1, LYST, POR

Caption: Biosynthetic pathway for the biosynthesis of diosmetin and chrysoeriol. The yellow section indicates the canonical first steps in plants. Tyrosine ammonia-lyase (TAL); 4-Coumaroyl-CoA ligase (4CL); Chalcone synthase (CHS); Chalcone isomerase (CHI); Flavone synthase (FNS1); Flavonoid 3′ hydroxylase/Cytochrome P450 reductase chimera (F3′H/CPR); 4′-O-methyltransferase (4′OMT); 3′-O-methyltransferase (3′OMT). In light orange, the part of the pathway integrated into the ϕC31 attb site of the chromosome is shown; in light green, the part of the pathway integrated into the ϕBT1 attb site of the chromosome is shown; in light blue, the final part of the pathway for the heterologous biosynthesis of diosmetin or chrysoeriol is shown, with both cases integrated into the pSAM2 site of the S. albidoflavus chromosome. The yellow section indicates the naturally occurring pathway in plants, using L-phenylalanine instead of L-tyrosine
Paper: Use of 3-Deoxy-D-arabino-heptulosonic acid 7-phosphate Synthase (DAHP Synthase) to Enhance the Heterologous Biosynthesis of Diosmetin and Chrysoeriol in an Engineered Strain of Streptomyces albidoflavus. Álvaro Pérez-Valero, et al. Int J Mol Sci. 2024 Mar;25(5). PMC10931780, F1
Pathway figure: Biosynthetic pathway for the biosynthesis of diosmetin and chrysoeriol
